Ghee
Rattus norvegicus, Comparative Toxicogenomics Database, MeSH D000067048

Ghee results in increased expression of mRNA:
- Pparg (PMID 21623034)

Interactions in context:
- Ghee inhibits the reaction [9,10-Dimethyl-1,2-benzanthracene results in increased expression of BCL2 mRNA] (PMID 21088903)
- Ghee inhibits the reaction [9,10-Dimethyl-1,2-benzanthracene results in increased expression of PRKCA mRNA] (PMID 21088903)
- Ghee inhibits the reaction [9,10-Dimethyl-1,2-benzanthracene results in increased expression of PTGS2 mRNA] (PMID 21623034)
